MNXR104014: Rifampin exchange

Reaction: rifampicin (MNXM740424) [side 1] = rifampicin (MNXM740424) [side 2]
Mass and charge balanced. Transport between compartments.

The same reaction in each source database:
- BiGG EX_rfamp_e (Rifampin exchange): Rifampin [model boundary] = Rifampin [extracellular]
- BiGG RFAMPtex (Rifampin transport via diffusion (extracellular to periplasm)): Rifampin [periplasm] = Rifampin [extracellular]
- Rhea 35231: rifampicin(in) = rifampicin(out)
